A mathematical model

Component Vm
  values: Vm = -57.9639 millivolt
  d(Vm)/dtime = (-(i_CaL + i_CaT + i_f + i_st + i_Kr + i_Ks + i_to + i_sus + i_NaK + i_NaCa + i_b_Ca + i_b_Na)) / Cm
Component electric_potentials
  E_Na = R * T / F * ln(Nao / Nai)
  E_K = R * T / F * ln(Ko / Ki)
  E_Ks = R * T / F * ln((Ko + 0.12 * Nao) / (Ki + 0.12 * Nai))
Component i_CaL
  values: E_CaL = 45 millivolt, g_CaL = 0.464 nanoS per picoF
  i_CaL = Cm * g_CaL * (Vm - E_CaL) * dL * fL * fCa
Component i_CaL_dL_gate
  values: dL = 0.000584546
  dL_infinity = 1 / (1 + exp((-(Vm + 13.5)) / 6))
  tau_dL = 1 / (alpha_dL + beta_dL)
  alpha_dL = (-0.02839) * (adVm + 35) / (exp((-(adVm + 35)) / 2.5) - 1) - 0.0849 * adVm / (exp((-adVm) / 4.8) - 1)
  adVm = {-35 if Vm = -35; 1e-05 if Vm = 0; otherwise Vm}
  beta_dL = 0.01143 * (bdVm - 5) / (exp((bdVm - 5) / 2.5) - 1)
  bdVm = {5.00001 if Vm = 5; otherwise Vm}
  d(dL)/dtime = (dL_infinity - dL) / tau_dL
Component i_CaL_fL_gate
  values: fL = 0.862381
  fL_infinity = 1 / (1 + exp((Vm + 35) / 7.3))
  tau_fL = 44.3 + 257.1 * exp(-((Vm + 32.5) / 13.9)^2)
  d(fL)/dtime = (fL_infinity - fL) / tau_fL
Component i_CaL_fCa_gate
  values: fCa = 0.711396, alpha_fCa = 0.021 per millisecond, Km_fCa = 0.00035 millimolar
  fCa_infinity = Km_fCa / (Km_fCa + Ca_sub)
  tau_fCa = fCa_infinity / alpha_fCa
  d(fCa)/dtime = (fCa_infinity - fCa) / tau_fCa
Component i_CaT
  values: g_CaT = 0.1832 nanoS per picoF, E_CaT = 45 millivolt
  i_CaT = Cm * g_CaT * (Vm - E_CaT) * dT * fT
Component i_CaT_dT_gate
  values: dT = 0.00504393
  dT_infinity = 1 / (1 + exp((-(Vm + 26.3)) / 6))
  tau_dT = 1 / (1.068 * exp((Vm + 26.3) / 30) + 1.068 * exp((-(Vm + 26.3)) / 30))
  d(dT)/dtime = (dT_infinity - dT) / tau_dT
Component i_CaT_fT_gate
  values: fT = 0.420758
  fT_infinity = 1 / (1 + exp((Vm + 61.7) / 5.6))
  tau_fT = 1 / (0.0153 * exp((-(Vm + 61.7)) / 83.3) + 0.015 * exp((Vm + 61.7) / 15.38))
  d(fT)/dtime = (fT_infinity - fT) / tau_fT
Component i_Kr
  values: g_Kr = 0.0811397 nanoS per picoF
  i_Kr = Cm * g_Kr * (Vm - E_K) * (0.6 * paF + 0.4 * paS) * pi_
Component i_Kr_pa_gate
  values: paS = 0.453101, paF = 0.144755
  pa_infinity = 1 / (1 + exp((-(Vm + 23.2)) / 10.6))
  tau_paS = 0.846554 / (0.0042 * exp(Vm / 17) + 0.00015 * exp((-Vm) / 21.6))
  tau_paF = 0.846554 / (0.0372 * exp(Vm / 15.9) + 0.00096 * exp((-Vm) / 22.5))
  d(paS)/dtime = (pa_infinity - paS) / tau_paS
  d(paF)/dtime = (pa_infinity - paF) / tau_paF
Component i_Kr_pi_gate
  values: pi_ = 0.84941
  pi_infinity = 1 / (1 + exp((Vm + 28.6) / 17.1))
  tau_pi = 1 / (0.1 * exp((-Vm) / 54.645) + 0.656 * exp(Vm / 106.157))
  d(pi_)/dtime = (pi_infinity - pi_) / tau_pi
Component i_Ks
  values: g_Ks = 0.0259 nanoS per picoF
  i_Ks = Cm * g_Ks * (Vm - E_Ks) * n^2
Component i_Ks_n_gate
  values: n = 0.02646
  n_infinity = alpha_n / (alpha_n + beta_n)
  tau_n = 1 / (alpha_n + beta_n)
  alpha_n = 0.014 / (1 + exp((-(Vm - 40)) / 9))
  beta_n = 0.001 * exp((-Vm) / 45)
  d(n)/dtime = (n_infinity - n) / tau_n
Component AP_sensitive_currents
  values: g_to = 0.252 nanoS per picoF, g_sus = 0.02 nanoS per picoF
  i_to = Cm * g_to * (Vm - E_K) * q * r
  i_sus = Cm * g_sus * (Vm - E_K) * r
Component AP_sensitive_currents_q_gate
  values: q = 0.694241
  q_infinity = 1 / (1 + exp((Vm + 49) / 13))
  tau_q = 6.06 + 39.102 / (0.57 * exp((-0.08) * (Vm + 44)) + 0.065 * exp(0.1 * (Vm + 45.93)))
  d(q)/dtime = (q_infinity - q) / tau_q
Component AP_sensitive_currents_r_gate
  values: r = 0.00558132
  r_infinity = 1 / (1 + exp((-(Vm - 19.3)) / 15))
  tau_r = 2.75352 + 14.4052 / (1.037 * exp(0.09 * (Vm + 30.61)) + 0.369 * exp((-0.12) * (Vm + 23.84)))
  d(r)/dtime = (r_infinity - r) / tau_r
Component i_f
  values: g_if = 0.15 nanoS per picoF
  i_f_Na = Cm * 0.3833 * g_if * (Vm - E_Na) * y^2
  i_f_K = Cm * 0.6167 * g_if * (Vm - E_K) * y^2
  i_f = i_f_Na + i_f_K
Component i_f_y_gate
  values: y = 0.113643, VIf_half = -64 millivolt
  y_infinity = 1 / (1 + exp((Vm - VIf_half) / 13.5))
  tau_y = 0.716653 / (exp((-(Vm + 386.9)) / 45.302) + exp((Vm - 73.08) / 19.231))
  d(y)/dtime = (y_infinity - y) / tau_y
Component i_st
  values: g_st = 0.003 nanoS per picoF, E_st = 37.4 millivolt
  i_st = Cm * g_st * (Vm - E_st) * qa * qi
Component i_st_qa_gate
  values: qa = 0.423802
  qa_infinity = 1 / (1 + exp((-(Vm + 57)) / 5))
  tau_qa = 1 / (alpha_qa + beta_qa)
  alpha_qa = 1 / (0.15 * exp((-Vm) / 11) + 0.2 * exp((-Vm) / 700))
  beta_qa = 1 / (16 * exp(Vm / 8) + 15 * exp(Vm / 50))
  d(qa)/dtime = (qa_infinity - qa) / tau_qa
Component i_st_qi_gate
  values: qi = 0.447294
  qi_infinity = alpha_qi / (alpha_qi + beta_qi)
  tau_qi = 6.65 / (alpha_qi + beta_qi)
  alpha_qi = 1 / (3100 * exp(Vm / 13) + 700 * exp(Vm / 70))
  beta_qi = 1 / (95 * exp((-Vm) / 10) + 50 * exp((-Vm) / 700)) + 0.000229 / (1 + exp((-Vm) / 5))
  d(qi)/dtime = (qi_infinity - qi) / tau_qi
Component i_b_Na
  values: g_b_Na = 0.00486 nanoS per picoF
  i_b_Na = Cm * g_b_Na * (Vm - E_Na)
Component i_NaK
  values: Km_Kp = 1.4 millimolar, Km_Nap = 14 millimolar, i_NaK_max = 2.88 picoA per picoF
  i_NaK = Cm * i_NaK_max / ((1 + (Km_Kp / Ko)^1.2) * (1 + (Km_Nap / Nai)^1.3) * (1 + exp((-(Vm - E_Na + 120)) / 30)))
Component i_b_Ca
  values: g_b_Ca = 0.0006 nanoS per picoF
  i_b_Ca = Cm * g_b_Ca * (Vm - E_CaL)
Component i_NaCa
  values: kNaCa = 187.5 picoA per picoF, Qci = 0.1369, Qn = 0.4315, Qco = 0, K3ni = 26.44 millimolar, Kci = 0.0207 millimolar, K1ni = 395.3 millimolar, K2ni = 2.289 millimolar, Kcni = 26.44 millimolar, K3no = 4.663 millimolar, K1no = 1628 millimolar, K2no = 561.4 millimolar, Kco = 3.663 millimolar
  i_NaCa = Cm * kNaCa * (x2 * k21 - x1 * k12) / (x1 + x2 + x3 + x4)
  x1 = k41 * k34 * (k23 + k21) + k21 * k32 * (k43 + k41)
  x2 = k32 * k43 * (k14 + k12) + k41 * k12 * (k34 + k32)
  x3 = k14 * k43 * (k23 + k21) + k12 * k23 * (k43 + k41)
  x4 = k23 * k34 * (k14 + k12) + k14 * k21 * (k34 + k32)
  k43 = Nai / (K3ni + Nai)
  RTOnF = R * T / F
  k12 = Ca_sub / Kci * exp((-Qci) * Vm / RTOnF) / di
  k14 = Nai / K1ni * Nai / K2ni * (1 + Nai / K3ni) * exp(Qn * Vm / (2 * RTOnF)) / di
  k41 = exp((-Qn) * Vm / (2 * RTOnF))
  di = 1 + Ca_sub / Kci * (1 + exp((-Qci) * Vm / RTOnF) + Nai / Kcni) + Nai / K1ni * (1 + Nai / K2ni * (1 + Nai / K3ni))
  k34 = Nao / (K3no + Nao)
  k21 = Cao / Kco * exp(Qco * Vm / RTOnF) / do
  k23 = Nao / K1no * Nao / K2no * (1 + Nao / K3no) * exp((-Qn) * Vm / (2 * RTOnF)) / do
  k32 = exp(Qn * Vm / (2 * RTOnF))
  do = 1 + Cao / Kco * (1 + exp(Qco * Vm / RTOnF)) + Nao / K1no * (1 + Nao / K2no * (1 + Nao / K3no))
Component j_SRCarel
  values: R = 0.688048, O = 1.73402e-07, I = 7.86182e-08, RI = 0.311952, ks = 250000 per millisecond, MaxSR = 15, MinSR = 1, EC50_SR = 0.45 millimolar, HSR = 2.5, koCa = 10 per millimolar2 millisecond, kiCa = 0.5 per millimolar millisecond, kim = 0.005 per millisecond, kom = 0.06 per millisecond
  j_SRCarel = ks * O * (Ca_jsr - Ca_sub)
  kCaSR = MaxSR - (MaxSR - MinSR) / (1 + (EC50_SR / Ca_jsr)^HSR)
  koSRCa = koCa / kCaSR
  kiSRCa = kiCa * kCaSR
  d(R)/dtime = kim * RI - kiSRCa * Ca_sub * R - (koSRCa * Ca_sub^2 * R - kom * O)
  d(O)/dtime = koSRCa * Ca_sub^2 * R - kom * O - (kiSRCa * Ca_sub * O - kim * I)
  d(I)/dtime = kiSRCa * Ca_sub * O - kim * I - (kom * I - koSRCa * Ca_sub^2 * RI)
  d(RI)/dtime = kom * I - koSRCa * Ca_sub^2 * RI - (kim * RI - kiSRCa * Ca_sub * R)
Component intracellular_calcium_fluxes
  values: tau_dif_Ca = 0.04 millisecond, tau_tr = 40 millisecond, P_up = 0.012 millimolar per millisecond, K_up = 0.0006 millimolar
  j_Ca_dif = (Ca_sub - Cai) / tau_dif_Ca
  j_up = P_up / (1 + K_up / Cai)
  j_tr = (Ca_nsr - Ca_jsr) / tau_tr
Component calcium_buffering
  values: TC_tot = 0.031 millimolar, TMC_tot = 0.062 millimolar, CM_tot = 0.045 millimolar, CQ_tot = 10 millimolar, fTMM = 0.501049, fCMi = 0.0594881, fCMs = 0.0543814, fTC = 0.0291316, fTMC = 0.432695, fCQ = 0.273207, kf_TC = 88.8 per millimolar millisecond, kf_TMM = 2.277 per millimolar millisecond, kf_TMC = 227.7 per millimolar millisecond, kf_CM = 227.7 per millimolar millisecond, kf_CQ = 0.534 per millimolar millisecond, kb_TC = 0.446 per millisecond, kb_TMC = 0.00751 per millisecond, kb_TMM = 0.751 per millisecond, kb_CM = 0.542 per millisecond, kb_CQ = 0.445 per millisecond
  d(fTC)/dtime = delta_fTC
  delta_fTC = kf_TC * Cai * (1 - fTC) - kb_TC * fTC
  d(fTMC)/dtime = delta_fTMC
  delta_fTMC = kf_TMC * Cai * (1 - (fTMC + fTMM)) - kb_TMC * fTMC
  d(fTMM)/dtime = delta_fTMM
  delta_fTMM = kf_TMM * Mgi * (1 - (fTMC + fTMM)) - kb_TMM * fTMM
  d(fCMi)/dtime = delta_fCMi
  delta_fCMi = kf_CM * Cai * (1 - fCMi) - kb_CM * fCMi
  d(fCMs)/dtime = delta_fCMs
  delta_fCMs = kf_CM * Ca_sub * (1 - fCMs) - kb_CM * fCMs
  d(fCQ)/dtime = delta_fCQ
  delta_fCQ = kf_CQ * Ca_jsr * (1 - fCQ) - kb_CQ * fCQ
Component calcium_dynamics
  values: Cai = 0.000150019 millimolar, Ca_nsr = 1.49348 millimolar, Ca_jsr = 0.316763 millimolar, Ca_sub = 0.000138113 millimolar
  d(Cai)/dtime = (j_Ca_dif * V_sub - j_up * V_nsr) / V_i - (CM_tot * delta_fCMi + TC_tot * delta_fTC + TMC_tot * delta_fTMC)
  d(Ca_sub)/dtime = j_SRCarel * V_jsr / V_sub - ((i_CaL + i_CaT + i_b_Ca - 2 * i_NaCa) / (2 * F * V_sub) + j_Ca_dif + CM_tot * delta_fCMs)
  d(Ca_nsr)/dtime = j_up - j_tr * V_jsr / V_nsr
  d(Ca_jsr)/dtime = j_tr - (j_SRCarel + CQ_tot * delta_fCQ)
Component model_parameters
  values: Cao = 2 millimolar, Nai = 10 millimolar, Nao = 140 millimolar, Ki = 140 millimolar, Ko = 5.4 millimolar, Mgi = 2.5 millimolar, R = 8314.4 joule per kilomole kelvin, T = 310.15 kelvin, F = 96485 coulomb per mole, Cm = 32 picoF, V_jsr_part = 0.0012, V_i_part = 0.46, V_nsr_part = 0.0116, R_cell = 4 micrometre, L_cell = 70 micrometre, L_sub = 0.02 micrometre
  V_cell = 0.001 * pi * R_cell^2 * L_cell
  V_sub = 0.001 * 2 * pi * L_sub * (R_cell - L_sub / 2) * L_cell
  V_jsr = V_jsr_part * V_cell
  V_i = V_i_part * V_cell - V_sub
  V_nsr = V_nsr_part * V_cell

This is Synergism of coupled subsarcolemmal Ca2+ clocks and sarcolemmal voltage clocks confers robust and flexible pacemaker function in a novel pacemaker cell model (CellML model, repository ModelEngineering/ExplorerSB).

Publication: PMID 19136600

This CellML model has been tested in OpenCell and COR and the units are balanced. The model runs to recreate the published results. This particular variant of the model uses the initial conditions from the author's original code to create a steady state model.
ABSTRACT: Recent experimental studies have demonstrated that sinoatrial node cells (SANC) generate spontaneous, rhythmic, local subsarcolemmal Ca(2+) releases (Ca(2+) clock), which occur during late diastolic depolarization (DD) and interact with the classic sarcolemmal voltage oscillator (membrane clock) by activating Na(+)-Ca(2+) exchanger current (I(NCX)). This and other interactions between clocks, however, are not captured by existing essentially membrane-delimited cardiac pacemaker cell numerical models. Using wide-scale parametric analysis of classic formulations of membrane clock and Ca(2+) cycling, we have constructed and initially explored a prototype rabbit SANC model featuring both clocks. Our coupled oscillator system exhibits greater robustness and flexibility than membrane clock operating alone. Rhythmic spontaneous Ca(2+) releases of sarcoplasmic reticulum (SR)-based Ca(2+) clock ignite rhythmic action potentials via late DD I(NCX) over much broader ranges of membrane clock parameters [e.g., L-type Ca(2+) current (I(CaL)) and/or hyperpolarization-activated ("funny") current (I(f)) conductances]. The system Ca(2+) clock includes SR and sarcolemmal Ca(2+) fluxes, which optimize cell Ca(2+) balance to increase amplitudes of both SR Ca(2+) release and late DD I(NCX) as SR Ca(2+) pumping rate increases, resulting in a broad pacemaker rate modulation (1.8-4.6 Hz). In contrast, the rate modulation range via membrane clock parameters is substantially smaller when Ca(2+) clock is unchanged or lacking. When Ca(2+) clock is disabled, the system parametric space for fail-safe SANC operation considerably shrinks: without rhythmic late DD I(NCX) ignition signals membrane clock substantially slows, becomes dysrhythmic, or halts. In conclusion, the Ca(2+) clock is a new critical dimension in SANC function. A synergism of the coupled function of Ca(2+) and membrane clocks confers fail-safe SANC operation at greatly varying rates.
The original paper reference is cited below:
Synergism of coupled subsarcolemmal Ca2+ clocks and sarcolemmal voltage clocks confers robust and flexible pacemaker function in a novel pacemaker cell model, Victor A. Maltsev and Edward G. Lakatta, 2009, American Journal of Physiology, 286, H594-H615. PubMed ID: 19136600